Reaction: Enzyme-Coenzyme A complex = Chalcone synthase + CoA
Not balanced or not checked.
Compounds:
- Enzyme-Coenzyme A complex (MNXM1099687; sabiorkM:30128)
- Chalcone synthase (MNXM1099688; sabiorkM:30129)
- CoA (MNXM727276; chebi:57287), C21H32N7O16P3S, charge -4, SMILES CC(C)(COP(=O)([O-])OP(=O)([O-])OC[C@H]1O[C@@H](N2C=NC3=C2N=CN=C3N)[C@H](O)[C@@H]1OP(=O)([O-])[O-])[C@@H](O)C(=O)NCCC(=O)NCCS

The same reaction in each source database:
- SABIO-RK: Coenzyme A + Chalcone synthase = Enzyme-Coenzyme A complex

Names: chalcone synthase
EC numbers: 2.3.1.74 (chalcone synthase)
Source identifiers: SABIO-RK 14324
MetaNetX MNXR172210
